1-aminocyclohexa-3,5-diene-1,2-diol (cpd37294) in ModelSEED biochemistry

formula C6H10NO2, charge 1, mass 128.15; SMILES [NH3+]C1(O)C=CC=CC1O; InChIKey PWWIBLJDJCLRSC-UHFFFAOYSA-O

MetaCyc CPD-12469

Formed in:
- H2O + N-glutamylanilide diol <=> L-Glutamate + 1-aminocyclohexa-3,5-diene-1,2-diol (rxn42760, EC 3.5.1.123)
Consumed in:
- 1-aminocyclohexa-3,5-diene-1,2-diol => NH3 + Catechol (rxn46237)